Relations of Homo sapiens RHOV in Comparative Toxicogenomics Database, through Pathway Commons
Pathway Commons computed the links between genes from records about chemicals. Many just mean that two genes share a chemical or a treatment in the cited papers.

RHOV has its expression controlled by INS [PMID 28628672]; TGFB1 [PMID 30165855].
RHOV is affected by 17beta-estradiol [PMID 30165855]; 3,3',5-triiodo-L-thyronine [PMID 23397585]; 3-isobutyl-1-methyl-7H-xanthine [PMID 28628672]; 4,4'-sulfonyldiphenol [PMID 28628672]; Arsenic [PMID 32525701]; CGP 52608 [PMID 28238834]; Lactic Acid [PMID 30851411]; N-Nitrosopyrrolidine [PMID 32234424]; N-methyl-4-phenylpyridinium [PMID 24810058, 28801915]; S-(1,2-dichlorovinyl)-L-cysteine [PMID 35811015]; aflatoxin B1 [PMID 22100608]; aristolochic acid A [PMID 33212167]; benzo[a]pyrene [PMID 27901495, 32234424]; bisphenol A [PMID 31601247]; cadmium atom [PMID 21120746, 35301059]; cannabidiol [PMID 33244087]; dexamethasone [PMID 28628672]; diallyl disulfide [PMID 36758788]; indometacin [PMID 28628672]; methotrexate [PMID 21678067]; paracetamol [PMID 26690555]; prothioconazole [PMID 35048155]; silicon dioxide [PMID 25895662, 28425640]; sulforaphane [PMID 31838189]; triclosan [PMID 30510588].
RHOV is affected by urethane [PMID 28818685]; valproic acid [PMID 29154799]; zoledronic acid [PMID 24714768].
RHOV is in a complex with RORA.